Reaction: UDPglucose + Rubusoside <-> Unknown + UDP (SABIO-RK)

Stevia rebaudiana: Hexosyltransferases (EC 2.4.1), UGT76G1 (Q6VAB4). Source: Hydrophobic recognition allows the glycosyltransferase UGT76G1 to catalyze its substrate in two orientations (PMID 31324778).
  - Rubusoside + UDPglucose => UDP + Unknown